sphingolipid biosynthetic process (GO:0030148)
GO-CAM causal activity model. Organism: Schizosaccharomyces pombe.
Orm1, Sac11 and Sac12 are part of the Serine palmitoyltransferase complex, function unknown
See https://www.aocs.org/wp-content/uploads/2019/07/Fig.2_Saccharomyces_cerevisiae.png and https://pathway.yeastgenome.org/YEAST/new-image?type=PATHWAY&object=SPHINGOLIPID-SYN-PWY-1&detail-level=2

Activities in causal order:
1. phospholipid scramblase activity, enabled by SPAPB1A10.07c [GO_REF:0000024]
   input: L-serine (located in cytosol) [GO_REF:0000024]
   occurs in: endoplasmic reticulum membrane
   part of: sphingolipid biosynthetic process
   provides input for step 4 (serine palmitoyltransferase complex serine C-palmitoyltransferase activity) [GO_REF:0000024]

2. long-chain fatty acyl-CoA binding, enabled by acb1 [GO_REF:0000033]
   input: palmitoyl-CoA(4-) (located in cytosol)
   occurs in: cytosol [PMID 16823372]
   part of: very long-chain fatty acid biosynthetic process [GO_REF:0000024]
   provides input for step 4 (serine palmitoyltransferase complex serine C-palmitoyltransferase activity) [GO_REF:0000033]

3. enzyme activator activity, enabled by tsc3 [GO_REF:0000024]
   occurs in: endoplasmic reticulum [PMID 16823372]
   part of: sphingolipid biosynthetic process [GO_REF:0000024]
   is causally upstream of, positive effect (+) step 4 (serine palmitoyltransferase complex serine C-palmitoyltransferase activity) [GO_REF:0000024]

4. serine C-palmitoyltransferase activity, enabled by serine palmitoyltransferase complex (made of lcb1, lcb2, orm1, sac11, sac12, tsc3)
   occurs in: endoplasmic reticulum
   part of: sphingolipid biosynthetic process
   provides input for step 5 (SPCC1450.15 3-dehydrosphinganine reductase activity)

5. 3-dehydrosphinganine reductase activity, enabled by SPCC1450.15 [GO_REF:0000033]
   occurs in: endoplasmic reticulum membrane [GO_REF:0000033]
   output: sphinganine(1+) (located in endoplasmic reticulum) [GO_REF:0000033]
   part of: sphingolipid biosynthetic process [GO_REF:0000033]

6. sphingolipid C4-monooxygenase activity, enabled by sur2 [GO_REF:0000033, PMID 22542487]
   sphinganine(1+) (located in endoplasmic reticulum) => phytosphingosine(1+) (located in endoplasmic reticulum) [GO_REF:0000033, PMID 22542487]
   occurs in: endoplasmic reticulum membrane [GO_REF:0000033]
   part of: sphingolipid biosynthetic process [GO_REF:0000033, PMID 22542487]

7. trans-2-enoyl-CoA reductase (NADPH) activity, enabled by tsc13 [GO_REF:0000116]
   occurs in: endoplasmic reticulum membrane [GO_REF:0000024]
   output: very long-chain fatty acyl-CoA(4-) (located in endoplasmic reticulum) [GO_REF:0000116]
   part of: very long-chain fatty acid biosynthetic process [GO_REF:0000033]

8. sphingosine N-acyltransferase activity, enabled by lag1 [GO_REF:0000033]
   very long-chain fatty acyl-CoA(4-) (located in endoplasmic reticulum) + phytosphingosine(1+) (located in endoplasmic reticulum) => phytoceramide (located in endoplasmic reticulum) [GO_REF:0000033]
   occurs in: endoplasmic reticulum [PMID 16823372, PMID 35008733]
   part of: ceramide biosynthetic process [GO_REF:0000033, PMID 35008733]

9. sphingosine N-acyltransferase activity, enabled by lac1 [GO_REF:0000033]
   very long-chain fatty acyl-CoA(4-) (located in endoplasmic reticulum) + phytosphingosine(1+) (located in endoplasmic reticulum) => phytoceramide (located in endoplasmic reticulum) [GO_REF:0000033]
   occurs in: endoplasmic reticulum [PMID 35008733]
   part of: ceramide biosynthetic process [GO_REF:0000033, PMID 35008733]

10. inositol phosphoceramide synthase regulator activity, enabled by kei1 [GO_REF:0000033]
   occurs in: Golgi membrane [GO_REF:0000033]
   part of: mannosyl-inositol phosphorylceramide biosynthetic process [GO_REF:0000111]
   directly positively regulates (+) step 20 (aur1 inositol phosphoceramide synthase activity) [GO_REF:0000033]

11. inositol phosphorylceramide mannosyltransferase activity, enabled by imt1 [GO_REF:0000024]
   inositol phosphoceramide(1-) (located in Golgi apparatus) + GDP-alpha-D-mannose(2-) (located in Golgi apparatus) => mannosylinositol phosphorylceramide(1-) (located in Golgi apparatus) [GO_REF:0000024]
   occurs in: cis-Golgi network membrane [PMID 20388730]
   part of: mannosyl-inositol phosphorylceramide biosynthetic process [GO_REF:0000033, PMID 20388730]

12. mannosyltransferase activity, enabled by imt2 [GO_REF:0000033]
   inositol phosphoceramide(1-) (located in Golgi apparatus) + GDP-alpha-D-mannose(2-) (located in Golgi apparatus) => mannosylinositol phosphorylceramide(1-) (located in Golgi apparatus) [GO_REF:0000024, GO_REF:0000033]
   occurs in: cis-Golgi network membrane [PMID 20388730]
   part of: mannosyl-inositol phosphorylceramide biosynthetic process [GO_REF:0000033, PMID 20388730]

13. mannosyltransferase activity, enabled by imt3 [GO_REF:0000033]
   inositol phosphoceramide(1-) (located in Golgi apparatus) + GDP-alpha-D-mannose(2-) (located in Golgi apparatus) => mannosylinositol phosphorylceramide(1-) (located in Golgi apparatus) [GO_REF:0000024, GO_REF:0000033]
   occurs in: cis-Golgi network membrane [PMID 20388730]
   part of: mannosyl-inositol phosphorylceramide biosynthetic process [GO_REF:0000033, PMID 20388730]

14. inositol phosphoceramide synthase activity, enabled by aur1 [GO_REF:0000024]
   mannosylinositol phosphorylceramide(1-) (located in Golgi apparatus) + 1-phosphatidyl-1D-myo-inositol(1-) (located in Golgi apparatus) => 1,2-diacyl-sn-glycerol (located in Golgi apparatus) + inositol phosphomannosylinositol phosphoceramide (located in Golgi apparatus) [GO_REF:0000024, PMID 11514435]
   occurs in: Golgi membrane [GO_REF:0000111]
   part of: mannosyl diphosphorylinositol ceramide metabolic process [GO_REF:0000033]

15. mannosyltransferase activity, enabled by pvg2 [GO_REF:0000033]
   inositol phosphoceramide(1-) (located in Golgi apparatus) + GDP-alpha-D-mannose(2-) (located in Golgi apparatus) => mannosylinositol phosphorylceramide(1-) (located in Golgi apparatus) [GO_REF:0000024, GO_REF:0000033]
   occurs in: cis-Golgi network membrane
   part of: mannosyl-inositol phosphorylceramide biosynthetic process [GO_REF:0000033]

16. mannosyl-inositol phosphorylceramide phospholipase activity, enabled by css1 [PMID 11514435]
   mannosylinositol phosphorylceramide(1-) (located in Golgi apparatus) => mannose-1D-myo-inositol 1-phosphate (located in endoplasmic reticulum) + phytoceramide (located in endoplasmic reticulum) [PMID 11514435]
   occurs in: endoplasmic reticulum [GO_REF:0000033, PMID 16823372]
   part of: ceramide biosynthetic process [GO_REF:0000033, PMID 11514435]

17. sphingolipid C4-monooxygenase activity, enabled by scs7 [GO_REF:0000024]
   phytoceramide (located in endoplasmic reticulum) => dihydroceramide (located in endoplasmic reticulum) [GO_REF:0000024]
   occurs in: endoplasmic reticulum [GO_REF:0000033, PMID 16823372]
   part of: mannosyl-inositol phosphorylceramide biosynthetic process [PMID 20388730]

18. activity of svf2 [GO_REF:0000015]
   input: dihydroceramide (located in endoplasmic reticulum); phytoceramide (located in endoplasmic reticulum) [GO_REF:0000024]
   occurs in: cis-Golgi network membrane
   part of: ER to Golgi ceramide transport [GO_REF:0000024]
   provides input for step 20 (aur1 inositol phosphoceramide synthase activity) [GO_REF:0000015]

19. ceramide binding, enabled by svf1 [GO_REF:0000024]
   input: dihydroceramide (located in endoplasmic reticulum); phytoceramide (located in endoplasmic reticulum) [GO_REF:0000024]
   occurs in: cis-Golgi network membrane [GO_REF:0000024]
   part of: ER to Golgi ceramide transport [GO_REF:0000024]
   provides input for step 20 (aur1 inositol phosphoceramide synthase activity) [GO_REF:0000024]

20. inositol phosphoceramide synthase activity, enabled by aur1 [GO_REF:0000024]
   1-phosphatidyl-1D-myo-inositol (located in Golgi apparatus) => inositol phosphoceramide(1-) (located in Golgi apparatus) + 1,2-diacyl-sn-glycerol (located in Golgi apparatus) [GO_REF:0000024]
   occurs in: Golgi membrane [GO_REF:0000111]
   part of: mannosyl-inositol phosphorylceramide biosynthetic process [GO_REF:0000111]

21. sphingolipid delta-4 desaturase activity, enabled by sur2 [GO_REF:0000033, PMID 22542487]
   dihydroceramide (located in endoplasmic reticulum) => N-acylsphingosine (located in endoplasmic reticulum) [GO_REF:0000033, PMID 22542487]
   occurs in: endoplasmic reticulum membrane [GO_REF:0000033]
   part of: sphingolipid biosynthetic process [GO_REF:0000033, PMID 22542487]

22. sphingolipid delta-4 desaturase activity, enabled by dsd1 [GO_REF:0000033, PMID 12633877]
   dihydroceramide (located in endoplasmic reticulum) => N-acylsphingosine (located in endoplasmic reticulum) [GO_REF:0000033, PMID 12633877]
   occurs in: endoplasmic reticulum [PMID 16823372]
   part of: ceramide biosynthetic process [GO_REF:0000033]

23. N-acylsphingosine amidohydrolase activity, enabled by protein
   N-acylsphingosine (located in endoplasmic reticulum) => sphingosine(1+) (located in endoplasmic reticulum)
   occurs in: endoplasmic reticulum
   part of: sphingolipid biosynthetic process

24. sphingosine kinase activity, enabled by lcb4 [GO_REF:0000033]
   sphingosine(1+) (located in endoplasmic reticulum) => sphingosine 1-phosphate(1-) (located in endoplasmic reticulum) [GO_REF:0000033]
   occurs in: endoplasmic reticulum [GO_REF:0000024]
   part of: sphingosine biosynthetic process [GO_REF:0000033]

25. sphingosine-1-phosphate phosphatase activity, enabled by sgp1 [GO_REF:0000033]
   sphingosine 1-phosphate(1-) (located in endoplasmic reticulum) => sphingosine(1+) (located in endoplasmic reticulum) [GO_REF:0000033]
   occurs in: endoplasmic reticulum membrane [GO_REF:0000033]
   part of: sphingolipid biosynthetic process [GO_REF:0000024]

Gene products: SPAPB1A10.07c, SPCC1450.15, acb1, aur1, css1, dsd1, imt1, imt2, imt3, kei1, lac1, lag1, lcb1, lcb2, lcb4, orm1, pvg2, sac11, sac12, scs7, sgp1, sur2, svf1, svf2, tsc13, tsc3